iJN746: Biomass and maintenance functions
Organism: Pseudomonas putida KT2440
1 reaction.

reaction | equation | compartment | EC | gene rule | PMID
BiomassKT TEMP | 0.05 5-Methyltetrahydrofolate + 5e-05 Acetyl-CoA + 0.488 L-Alanine + 0.001 AMP + 0.281 L-Arginine + 0.229 L-Asparagine + 0.229 L-Aspartate + 45.7318 ATP + 6e-06 CoA + 0.0005 Cyclopropane phosphatidylethanolamine (dihexadec-9,10-cyclo-anoyl, n-C16:0 cyclo) + 0.0005 Cyclopropane phosphatidylethanolamine (dioctadec-11,12-cyclo-anoyl, n-C18:0 cyclo) + 0.0005 Cyclopropane phosphatidylglycerol (dihexadec-9,10-cyclo-anoyl, n-C16:0 cyclo) + 0.0005 Cyclopropane phosphatidylglycerol (dioctadec-11,12-cyclo-anoyl, n-C18:0 cyclo) + 0.126 CTP + 0.087 L-Cysteine + 0.0247 DATP + 0.0254 DCTP + 0.0254 DGTP + 0.0247 DTTP + 1e-05 FAD + 0.25 L-Glutamine + 0.25 L-Glutamate + 0.582 Glycine + 0.203 GTP + 45.5608 H2O + 0.0005 Heme O + 0.09 L-Histidine + 0.276 L-Isoleucine + 0.428 L-Leucine + 0.326 L-Lysine + 0.146 L-Methionine + 0.00215 NAD+ + 5e-05 NADH + 0.00013 NADP+ + 0.0004 NADPH + 0.0005 Phosphatidylethanolamine (didodecanoyl, n-C12:0) + 0.0005 Phosphatidylethanolamine (dihexadecanoyl, n-C16:0) + 0.0005 Phosphatidylethanolamine (dihexadec-9enoyl, n-C16:1) + 0.0005 Phosphatidylethanolamine (dioctadecanoyl, n-C18:0) + 0.0005 Phosphatidylethanolamine (dioctadec-11-enoyl, n-C18:1) + 0.0005 Phosphatidylglycerol (didodecanoyl, n-C12:0) + 0.0005 Phosphatidylglycerol (dihexadecanoyl, n-C16:0) + 0.0005 Phosphatidylglycerol (dioctadecanoyl, n-C18:0) + 0.176 L-Phenylalanine + 0.21 L-Proline + 0.035 Putrescine + 0.205 L-Serine + 0.0005 Siroheme + 3e-06 Succinyl-CoA + 0.241 L-Threonine + 0.054 L-Tryptophan + 0.131 L-Tyrosine + 0.003 UDPglucose + 0.136 UTP + 0.402 L-Valine => 45.5608 ADP + 45.5603 H+ + 45.5628 Phosphate + 0.7302 Diphosphate | cytosol | - | - | -